# ABL2
Organism: Homo sapiens
Identifier: P42684
Protein name: Tyrosine-protein kinase ABL2

Regulation collected from pathway and interaction resources:
1. CRK (Adapter molecule crk) activates ABL2 [DOMINO, HINT, HPRD, IntAct, Lit-BM-17, SPIKE, Wang; PMID 17474147, 15886098, 33961781, 8194526, 11956190, 12198159, 8875975, 9480911, 9642287, 19380743, 25814554, 16713569]
2. ABL2 (Tyrosine-protein kinase ABL2) activates (majority of sources) or inhibits ABL2 [HINT, SIGNOR, SPIKE, dbPTM, iPTMnet; PMID 15735735, 15886098, 21417343, 30659095, 12748290, 20841568, 12522270, 18083107, 19369195, 19534553]
3. SRC (Proto-oncogene tyrosine-protein kinase Src) activates ABL2 [DOMINO, KEGG-MEDICUS, SPIKE, dbPTM; PMID 17474147, 12748290, 20841568, 12522270, 18083107, 19534553]
4. RIN1 (Ras and Rab interactor 1) activates ABL2 [DIP, HINT, HPRD, IntAct, SIGNOR, SPIKE; PMID 9144171, 15886098, 33961781, 20841568, 17145710]
5. ABL1 (Tyrosine-protein kinase ABL1) activates ABL2 [HINT, HPRD, PhosphoPoint, PhosphoSite, SIGNOR, SPIKE, dbPTM, iPTMnet, phosphoELM; PMID 12569093, 15735735, 27229929, 20841568]
6. HCK (Tyrosine-protein kinase HCK) activates ABL2 [HPRD, SPIKE; PMID 12748290, 20841568]
7. PDGFRB (Platelet-derived growth factor receptor beta) activates ABL2 [HPRD, PhosphoSite, SIGNOR, iPTMnet; PMID 15735735, 34144039]
8. ATM (Serine-protein kinase ATM) acts on ABL2 [SPIKE; PMID 17525332]
9. BCR (Breakpoint cluster region protein) acts on ABL2 [HPRD, PhosphoPoint; PMID 1383690]
10. DIP2A (Disco-interacting protein 2 homolog A) activates ABL2 [SIGNOR; PMID 33622779]
11. Signalling regulators without a cited paper, each activates ABL2: CRKL [Wang]
12. AR (Androgen receptor) regulates transcription of ABL2 [HTRIdb; PMID 20610535]
13. BTF3 (Transcription factor BTF3) induces transcription of ABL2 [TRRUST; PMID 17312387]
14. FOXP3 (Forkhead box protein P3) regulates transcription of ABL2 [HTRIdb; PMID 20554955]
15. hsa-miR-142-5p targets the mRNA of ABL2 [miRTarBase; PMID 32999756]
16. hsa-miR-143 targets the mRNA of ABL2 [miRTarBase; PMID 32196963]
17. Small molecules without a cited paper, each acts on ABL2: 24826799, 3062316 [CancerDrugsDB]
18. Phosphorylation at Tyr116 by PDGFRB [PhosphoSite, SIGNOR; PMID 34144039]
19. Phosphorylation at Tyr139 by PDGFRB [PhosphoSite, SIGNOR; PMID 34144039]
20. Phosphorylation at Tyr161 by PDGFRB [PhosphoSite, SIGNOR; PMID 34144039]
21. Phosphorylation at Tyr261 by ABL1 [PhosphoSite, SIGNOR, dbPTM, phosphoELM; PMID 15735735]; ABL2 [PhosphoSite, SIGNOR, phosphoELM; PMID 15735735]
22. Phosphorylation at Tyr272 by PDGFRB [HPRD, PhosphoSite, SIGNOR; PMID 34144039]
23. Phosphorylation at Tyr299 by PDGFRB [PhosphoSite, SIGNOR; PMID 34144039]
24. Phosphorylation at Tyr303 by PDGFRB [PhosphoSite, SIGNOR; PMID 34144039]
25. Phosphorylation at Tyr310 by PDGFRB [PhosphoSite, SIGNOR; PMID 34144039]
26. Phosphorylation at Tyr439 by SRC [dbPTM; PMID 12522270, 12748290, 18083107, 19534553]; ABL2 [PhosphoSite, SIGNOR, phosphoELM; PMID 15735735]; PDGFRB [PhosphoSite]
27. Binding partners, no direction known: FYN [DOMINO, SPIKE; PMID 17474147]; GRB2 [DOMINO, HINT, Lit-BM-17, SPIKE; PMID 17474147, 8194526]; MAP3K10 [SPIKE; PMID 20936779]; NCK1 [DOMINO, HINT, IntAct, Lit-BM-17, SPIKE; PMID 17474147, 33961781, 25241761]; PIK3R1 [DOMINO, SPIKE; PMID 17474147]; PLCG1 [DOMINO, InnateDB, IntAct, Lit-BM-17, SPIKE; PMID 17474147]; TRIP10 [DIP, HINT, HuRI; PMID 18330356]

Intercellular roles and location: intracellular, receptor
NetPath pathways: Epidermal growth factor receptor (EGFR)
SignaLink pathways: Receptor tyrosine kinase